# dextranase
EC 3.2.1.11
Class: Hydrolases > Glycosylases > Glycosidases, i.e. enzymes that hydrolyse O- and S-glycosyl compounds
Systematic name: 6-alpha-D-glucan 6-glucanohydrolase
Also called: dextran hydrolase; endodextranase; dextranase DL 2; DL 2; endo-dextranase; alpha-D-1,6-glucan-6-glucanohydrolase; 1,6-alpha-D-glucan 6-glucanohydrolase

Reaction:
- Endohydrolysis of (1->6)-alpha-D-glucosidic linkages in dextran

Reactions in KEGG:
- Dextran <=> Isomaltose (R11309)

Pathways:
- Starch and sucrose metabolism (map00500)
- Metabolic pathways (map01100)

Orthologs:
- dextranase (dexA, K05988)

History:
- EC 3.2.1.11 created 1961

References:
- BAILEY RW and CLARKE RT. A bacterial dextranase. Biochem J 72:49-54 (1959) PMID:13651134
- DEUEL H and STUTZ E. Pectic substances and pectic enzymes. Adv Enzymol Relat Subj Biochem 20:341-82 (1958) PMID:13605988
- Fischer EH and Stein EA. Cleavage of O- and S-glycosidic bonds (survey). In: Boyer PD, Lardy H, Myrback K (eds). The Enzymes. 2nd ed. Vol. 4. New York: Academic Press; 1960. p. 301-312.
- LUKOMSKAIA IS and ROZENFEL'D EL. [Splitting of 1:6 compounds of dextran by animal tissue.] Biokhimiia 21:412-5 (1956) PMID:13363992
